RHEA:39227: (2E)-octacosenoyl-CoA + NADPH + H(+) = octacosanoyl-CoA + NADP(+)

Left side:
- (2E)-octacosenoyl-CoA [trans-2-octacosenoyl-CoA(4−)]: CHEBI:76383; formula C49H84N7O17P3S, charge -4; SMILES CCCCCCCCCCCCCCCCCCCCCCCCC/C=C/C(=O)SCCNC(=O)CCNC(=O)[C@H](O)C(C)(C)COP(=O)([O-])OP(=O)([O-])OC[C@H]1O[C@@H](n2cnc3c(N)ncnc32)[C@H](O)[C@@H]1OP(=O)([O-])[O-]
- NADPH [NADPH(4−)]: CHEBI:57783; formula C21H26N7O17P3, charge -4; SMILES NC(=O)C1=CN([C@@H]2O[C@H](COP(=O)([O-])OP(=O)([O-])OC[C@H]3O[C@@H](n4cnc5c(N)ncnc54)[C@H](OP(=O)([O-])[O-])[C@@H]3O)[C@@H](O)[C@H]2O)C=CC1
- H(+) [hydron]: CHEBI:15378; formula H, charge 1; SMILES [H+]
Right side:
- octacosanoyl-CoA [montanoyl-CoA(4−)]: CHEBI:74141; formula C49H86N7O17P3S, charge -4; SMILES CCCCCCCCCCCCCCCCCCCCCCCCCCCC(=O)SCCNC(=O)CCNC(=O)[C@H](O)C(C)(C)COP(=O)([O-])OP(=O)([O-])OC[C@H]1O[C@@H](n2cnc3c(N)ncnc32)[C@H](O)[C@@H]1OP(=O)([O-])[O-]
- NADP(+) [NADP(3−)]: CHEBI:58349; formula C21H25N7O17P3, charge -3; SMILES NC(=O)c1ccc[n+]([C@@H]2O[C@H](COP(=O)([O-])OP(=O)([O-])OC[C@H]3O[C@@H](n4cnc5c(N)ncnc54)[C@H](OP(=O)([O-])[O-])[C@@H]3O)[C@@H](O)[C@H]2O)c1
Reaction SMILES (left to right): CCCCCCCCCCCCCCCCCCCCCCCCC/C=C/C(=O)SCCNC(=O)CCNC(=O)[C@H](O)C(C)(C)COP(=O)([O-])OP(=O)([O-])OC[C@H]1O[C@@H](N2C=NC3=C2N=CN=C3N)[C@H](O)[C@@H]1OP(=O)([O-])[O-].NC(=O)C1=CN([C@@H]2O[C@H](COP(=O)([O-])OP(=O)([O-])OC[C@H]3O[C@@H](N4C=NC5=C4N=CN=C5N)[C@H](OP(=O)([O-])[O-])[C@@H]3O)[C@@H](O)[C@H]2O)C=CC1.[H+]>>CCCCCCCCCCCCCCCCCCCCCCCCCCCC(=O)SCCNC(=O)CCNC(=O)[C@H](O)C(C)(C)COP(=O)([O-])OP(=O)([O-])OC[C@H]1O[C@@H](N2C=NC3=C2N=CN=C3N)[C@H](O)[C@@H]1OP(=O)([O-])[O-].NC(=O)C1=CC=C[N+]([C@@H]2O[C@H](COP(=O)([O-])OP(=O)([O-])OC[C@H]3O[C@@H](N4C=NC5=C4N=CN=C5N)[C@H](OP(=O)([O-])[O-])[C@@H]3O)[C@@H](O)[C@H]2O)=C1
Status: approved, chemically balanced.
Gene Ontology function: GO:0019166 trans-2-enoyl-CoA reductase (NADPH) activity
Specific form of: a very-long-chain 2,3-saturated fatty acyl-CoA + NADP(+) = a very-long-chain (2E)-enoyl-CoA + NADPH + H(+) (RHEA:14473)

Literature: PMID:12482854
